Cadmium Chloride
Epinephelus fuscoguttatus x Epinephelus lanceolatus, Comparative Toxicogenomics Database, MeSH D019256

Interactions in context:
- [Cadmium Chloride results in increased abundance of Cadmium] which results in increased expression of CASP3 mRNA (PMID 33396134)
- [Cadmium Chloride results in increased abundance of Cadmium] which results in increased expression of CASP8 mRNA (PMID 33396134)
- [Cadmium Chloride results in increased abundance of Cadmium] which results in increased expression of CASP9 mRNA (PMID 33396134)
- [Cadmium Chloride results in increased abundance of Cadmium] which results in decreased expression of CAT mRNA (PMID 33396134)
- [Cadmium Chloride results in increased abundance of Cadmium] which results in increased expression of GSR mRNA (PMID 33396134)
- [Cadmium Chloride results in increased abundance of Cadmium] which results in decreased expression of KEAP1 mRNA (PMID 33396134)
- [Cadmium Chloride results in increased abundance of Cadmium] which results in increased expression of SOD2 mRNA (PMID 33396134)
- [Cadmium Chloride results in increased abundance of Cadmium] which results in increased expression of TP53 mRNA (PMID 33396134)

Effects on cell and tissue processes:
- [Cadmium Chloride results in increased abundance of Cadmium] which results in decreased cell-substrate adhesion, in Gills, Cells, Cultured (PMID 33396134)
- [Cadmium Chloride results in increased abundance of Cadmium] which results in decreased cellular metabolic process, in Gills, Cells, Cultured (PMID 33396134)
- [Cadmium Chloride results in increased abundance of Cadmium] which results in increased detection of oxidative stress, in Gills, Cells, Cultured, Intracellular Space (PMID 33396134)
- [[Cadmium Chloride results in increased abundance of Cadmium] which results in increased detection of oxidative stress] which results in increased abundance of Malondialdehyde, in Gills, Cells, Cultured (PMID 33396134)
- [[Cadmium Chloride results in increased abundance of Cadmium] which results in increased detection of oxidative stress] which results in increased abundance of Reactive Oxygen Species, in Gills, Cells, Cultured (PMID 33396134)
